A highly selective biosynthetic pathway to non-natural C50 carotenoids assembled from moderately selective enzymes
A highly selective biosynthetic pathway to non-natural C50 carotenoids assembled from moderately selective enzymes. Maiko Furubayashi, et al. Nat Commun. 2015;6:7534. PMC4510654, Figure 1

Non-natural steps are indicated with red arrows. Starting from endogenous C15PP, the pathway includes 15 biochemical steps catalysed by six enzymes (see to see all pathway intermediates). Bottom insets: colonies and cell pellets of E. coli expressing pathways to astaxanthin (left) and C50-astaxanthin (right) constructed in this study. DMAPP, dimethylallyl diphosphate; IPP, isopentenyl diphosphate; OPP, diphosphate unit.
